# tertiapin-Q
Type: peptide

Targets:
Kir1.1 [Kcnj1] (channel blocker, antagonist; pKi 8.7; rat; PMID 10572003)
Kir1.1 [Kcnj1] (channel blocker, antagonist; pKi 8.2-8.9; rat; PMID 16906771, 10572003)
Kir1.1 [KCNJ1] (channel blocker, inhibition; pIC50 8.9; human; PMID 10572003)
Kir3.1 [Kcnj3] (channel blocker, antagonist, non-selective; pEC50 8.0; rat; PMID 9748337)
Kir3.1 (channel blocker, antagonist; pIC50 7.9; Kir3.1/3.4; expression in Xenopus oocytes; PMID 10572004)
Kir3.4 [Kcnj5] (channel blocker, antagonist; pKi 8.1; rat; PMID 9748337)
Kir3.4 (channel blocker, antagonist; pIC50 7.9; Kir3.1/3.4; PMID 10572004)